Experimental Subsystems (pathway) (part 1 of 2)

ModelSEED model template for Gram-negative bacteria, version 7. Each reaction is followed by the functional roles that bring it into a model.

H2O + PPi => 2 Phosphate + H+ (rxn00001; conditional)
  requires: Inorganic pyrophospatase PpaX OR Manganese-dependent inorganic pyrophosphatase (EC 3.6.1.1) OR Inorganic pyrophosphatase (EC 3.6.1.1) OR Inorganic pyrophosphatase OR Pyrophosphatase PpaX (EC 3.6.1.1)
NADPH + O2 + 2 N-(omega)-Hydroxyarginine => NADP + 5 H+ + 2 Citrulline + 2 NO (rxn00082; conditional)
  requires: Nitric oxide synthase oxygenase (EC 1.-.-.-)
D-glucose-6-phosphate <=> D-fructose-6-phosphate (rxn00558; conditional)
  requires: Glucose-6-phosphate isomerase, archaeal II (EC 5.3.1.9) OR Glucose-6-phosphate isomerase (EC 5.3.1.9) OR Glucose-6-phosphate isomerase, archaeal (EC 5.3.1.9) OR Distant homology with glucose-6-phosphate isomerase, archaeal
ATP + Sedoheptulose7-phosphate => ADP + H+ + Sedoheptulose 1,7-bisphosphate (rxn01343; conditional)
  requires: 6-phosphofructokinase (EC 2.7.1.11)
Succinylbenzoyl-CoA => CoA + 1-4-Dihydroxy-2-naphthoate (rxn02898; conditional)
  requires: Naphthoate synthase (EC 4.1.3.36)
1-4-Dihydroxy-2-naphthoate + Farnesylfarnesylgeraniol => CO2 + PPi + 2-Demethylmenaquinol 8 (rxn08333; conditional)
  requires: 1,4-dihydroxy-2-naphthoate octaprenyltransferase (EC 2.5.1.74) OR 1,4-dihydroxy-2-naphthoate polyprenyltransferase (EC 2.5.1.74)
Fumarate + 2-Demethylmenaquinol 8 <=> Succinate + 2-Demethylmenaquinone 8 (rxn08528; conditional)
  requires: (Succinate dehydrogenase hydrophobic membrane anchor protein AND Succinate dehydrogenase iron-sulfur protein (EC 1.3.99.1) AND Succinate dehydrogenase cytochrome b-556 subunit AND Succinate dehydrogenase cytochrome b558 subunit AND Succinate dehydrogenase flavoprotein subunit (EC 1.3.99.1)) OR (Fumarate reductase subunit C AND Fumarate reductase flavoprotein subunit (EC 1.3.99.1) AND Fumarate reductase subunit D)
4a-Hydroxytetrahydrobiopterin <=> H2O + Dihydrobiopterin (rxn03236; conditional)
  requires: Pterin-4-alpha-carbinolamine dehydratase (EC 4.2.1.96)
NAD + Homoisocitrate <=> NADH + H+ + Oxaloglutarate (rxn03324; conditional)
  requires: Homoisocitrate dehydrogenase (EC 1.1.1.87)
H+ + Oxaloglutarate => CO2 + 2-Oxoadipate (rxn01420; conditional)
  requires: Homoisocitrate dehydrogenase (EC 1.1.1.87)
L-2-Aminoadipate => N2-Acetyl-L-aminoadipate (rxn04656; conditional)
  requires: Lysine biosynthesis protein LysX
ATP + N2-Acetyl-L-aminoadipate => ADP + N2-Acetyl-L-aminoadipyl-delta-phosphate (rxn04657; conditional)
  requires: Acetylaminoadipate kinase (EC 2.7.2.-)
NADPH + H+ + N2-Acetyl-L-aminoadipyl-delta-phosphate => NADP + Phosphate + N2-Acetyl-L-aminoadipate semialdehyde (rxn04658; conditional)
  requires: N-acetyl-gamma-aminoadipyl-phosphate reductase (EC 1.2.1.-)
L-Glutamate + N2-Acetyl-L-aminoadipate semialdehyde <=> 2-Oxoglutarate + N2-Acetyl-L-lysine (rxn04659; conditional)
  requires: N-acetyl-lysine aminotransferase (EC 2.6.1.-)
H2O + N2-Acetyl-L-lysine <=> Acetate + L-Lysine (rxn04660; conditional)
  requires: N-acetyl-lysine deacetylase (EC 3.5.1.-)
L-Lysine [cytosol] + H+ [extracellular] => L-Lysine [extracellular] + H+ [cytosol] (rxn05305; conditional)
  requires: Transporter, LysE family OR Lysine exporter LysO
Isopentenyldiphosphate + Geranylgeranyl diphosphate => PPi + H+ + pendp (rxn05287; conditional)
  requires: Octaprenyl diphosphate synthase (EC 2.5.1.90) OR Solanesyl diphosphate synthase (EC 2.5.1.11) OR Heptaprenyl diphosphate synthase component II (EC 2.5.1.30) OR Heptaprenyl diphosphate synthase component I (EC 2.5.1.30)
Isopentenyldiphosphate + pendp => PPi + H+ + all-trans-Hexaprenyl diphosphate (rxn03892; conditional)
  requires: Octaprenyl diphosphate synthase (EC 2.5.1.90) OR Solanesyl diphosphate synthase (EC 2.5.1.11) OR (Heptaprenyl diphosphate synthase component I (EC 2.5.1.30) AND Heptaprenyl diphosphate synthase component II (EC 2.5.1.30))
Isopentenyldiphosphate + all-trans-Hexaprenyl diphosphate => PPi + H+ + all-trans-Heptaprenyl diphosphate (rxn03891; conditional)
  requires: Octaprenyl diphosphate synthase (EC 2.5.1.90) OR Solanesyl diphosphate synthase (EC 2.5.1.11) OR (Heptaprenyl diphosphate synthase component I (EC 2.5.1.30) AND Heptaprenyl diphosphate synthase component II (EC 2.5.1.30))
NADH + H+ + 2-C-methyl-D-erythritol2-4-cyclodiphosphate => H2O + NAD + 1-Hydroxy-2-methyl-2-butenyl 4-diphosphate (rxn05293; conditional)
  requires: 1-hydroxy-2-methyl-2-(E)-butenyl 4-diphosphate synthase (EC 1.17.7.1)
2-Methylbutyryl-CoA + ACP <=> CoA + H+ + 2-methylbutyryl-ACP (rxn05358; conditional)
Malonyl-acyl-carrierprotein- + 2-methylbutyryl-ACP => CO2 + ACP + 4-methyl-3-oxo-hexanoyl-ACP (rxn05359; conditional)
NADPH + H+ + 4-methyl-3-oxo-hexanoyl-ACP <=> NADP + 4-methyl-3-hydroxy-hexanoyl-ACP (rxn05360; conditional)
  requires: 3-oxoacyl-[acyl-carrier protein] reductase (EC 1.1.1.100)
Malonyl-acyl-carrierprotein- + 4-methyl-hexanoyl-ACP => CO2 + ACP + 6-methyl-3-oxo-octanoyl-ACP (rxn05363; conditional)
NADPH + H+ + 6-methyl-3-oxo-octanoyl-ACP <=> NADP + 6-methyl-3-hydroxy-octanoyl-ACP (rxn05364; conditional)
  requires: 3-oxoacyl-[acyl-carrier protein] reductase (EC 1.1.1.100)
Malonyl-acyl-carrierprotein- + 6-methyl-octanoyl-ACP => CO2 + ACP + 8-methyl-3-oxo-decanoyl-ACP (rxn05367; conditional)
NADPH + H+ + 8-methyl-3-oxo-decanoyl-ACP <=> NADP + 8-methyl-3-hydroxy-decanoyl-ACP (rxn05368; conditional)
  requires: 3-oxoacyl-[acyl-carrier protein] reductase (EC 1.1.1.100)
Malonyl-acyl-carrierprotein- + 8-methyl-decanoyl-ACP => CO2 + ACP + 10-methyl-3-oxo-dodecanoyl-ACP (rxn05371; conditional)
NADPH + H+ + 10-methyl-3-oxo-dodecanoyl-ACP <=> NADP + 10-methyl-3-hydroxy-dodecanoyl-ACP (rxn05372; conditional)
  requires: 3-oxoacyl-[acyl-carrier protein] reductase (EC 1.1.1.100)
Malonyl-acyl-carrierprotein- + 10-methyl-dodecanoyl-ACP => CO2 + ACP + 12-methyl-3-oxo-tetra-decanoyl-ACP (rxn05375; conditional)
NADPH + H+ + 12-methyl-3-oxo-tetra-decanoyl-ACP <=> NADP + 12-methyl-3-hydroxy-tetra-decanoyl-ACP (rxn05376; conditional)
  requires: 3-oxoacyl-[acyl-carrier protein] reductase (EC 1.1.1.100)
Malonyl-acyl-carrierprotein- + 12-methyl-tetra-decanoyl-ACP => CO2 + ACP + 14-methyl-3-oxo-hexa-decanoyl-ACP (rxn05379; conditional)
NADPH + H+ + 14-methyl-3-oxo-hexa-decanoyl-ACP <=> NADP + 14-methyl-3-hydroxy-hexa-decanoyl-ACP (rxn05380; conditional)
  requires: 3-oxoacyl-[acyl-carrier protein] reductase (EC 1.1.1.100)
Isovaleryl-CoA + ACP <=> CoA + H+ + isovaleryl-ACP (rxn05383; conditional)
Malonyl-acyl-carrierprotein- + isovaleryl-ACP => CO2 + ACP + 5-methyl-3-oxo-hexanoyl-ACP (rxn05384; conditional)
NADPH + H+ + 5-methyl-3-oxo-hexanoyl-ACP <=> NADP + 5-methyl-3-hydroxy-hexanoyl-ACP (rxn05385; conditional)
  requires: 3-oxoacyl-[acyl-carrier protein] reductase (EC 1.1.1.100)
Malonyl-acyl-carrierprotein- + 5-methyl-hexanoyl-ACP => CO2 + ACP + 7-methyl-3-oxo-octanoyl-ACP (rxn05388; conditional)
NADPH + H+ + 7-methyl-3-oxo-octanoyl-ACP <=> NADP + 7-methyl-3-hydroxy-octanoyl-ACP (rxn05389; conditional)
  requires: 3-oxoacyl-[acyl-carrier protein] reductase (EC 1.1.1.100)
Malonyl-acyl-carrierprotein- + 7-methyl-octanoyl-ACP => CO2 + ACP + 9-methyl-3-oxo-decanoyl-ACP (rxn05392; conditional)
NADPH + H+ + 9-methyl-3-oxo-decanoyl-ACP <=> NADP + 9-methyl-3-hydroxy-decanoyl-ACP (rxn05393; conditional)
  requires: 3-oxoacyl-[acyl-carrier protein] reductase (EC 1.1.1.100)
Malonyl-acyl-carrierprotein- + 9-methyl-decanoyl-ACP => CO2 + ACP + 11-methyl-3-oxo-dodecanoyl-ACP (rxn05396; conditional)
NADPH + H+ + 11-methyl-3-oxo-dodecanoyl-ACP <=> NADP + 11-methyl-3-hydroxy-dodecanoyl-ACP (rxn05397; conditional)
  requires: 3-oxoacyl-[acyl-carrier protein] reductase (EC 1.1.1.100)
Malonyl-acyl-carrierprotein- + 11-methyl-dodecanoyl-ACP => CO2 + ACP + 13-methyl-3-oxo-tetra-decanoyl-ACP (rxn05400; conditional)
NADPH + H+ + 13-methyl-3-oxo-tetra-decanoyl-ACP <=> NADP + 13-methyl-3-hydroxy-tetra-decanoyl-ACP (rxn05401; conditional)
  requires: 3-oxoacyl-[acyl-carrier protein] reductase (EC 1.1.1.100)
Malonyl-acyl-carrierprotein- + 13-methyl-tetra-decanoyl-ACP => CO2 + ACP + 15-methyl-3-oxo-hexa-decanoyl-ACP (rxn05404; conditional)
NADPH + H+ + 15-methyl-3-oxo-hexa-decanoyl-ACP <=> NADP + 15-methyl-3-hydroxy-hexa-decanoyl-ACP (rxn05405; conditional)
  requires: 3-oxoacyl-[acyl-carrier protein] reductase (EC 1.1.1.100)
Isobutyryl-CoA + ACP <=> CoA + H+ + isobutyryl-ACP (rxn05408; conditional)
Malonyl-acyl-carrierprotein- + isobutyryl-ACP => CO2 + ACP + 4-methyl-3-oxo-pentanoyl-ACP (rxn05409; conditional)
NADPH + H+ + 4-methyl-3-oxo-pentanoyl-ACP <=> NADP + 4-methyl-3-hydroxy-pentanoyl-ACP (rxn05410; conditional)
  requires: 3-oxoacyl-[acyl-carrier protein] reductase (EC 1.1.1.100)
Malonyl-acyl-carrierprotein- + 4-methyl-pentanoyl-ACP => CO2 + ACP + 6-methyl-3-oxo-heptanoyl-ACP (rxn05413; conditional)
NADPH + H+ + 6-methyl-3-oxo-heptanoyl-ACP <=> NADP + 6-methyl-3-hydroxy-heptanoyl-ACP (rxn05414; conditional)
  requires: 3-oxoacyl-[acyl-carrier protein] reductase (EC 1.1.1.100)
Malonyl-acyl-carrierprotein- + 6-methyl-heptanoyl-ACP => CO2 + ACP + 8-methyl-3-oxo-nonanoyl-ACP (rxn05417; conditional)
NADPH + H+ + 8-methyl-3-oxo-nonanoyl-ACP <=> NADP + 8-methyl-3-hydroxy-nonanoyl-ACP (rxn05418; conditional)
  requires: 3-oxoacyl-[acyl-carrier protein] reductase (EC 1.1.1.100)
Malonyl-acyl-carrierprotein- + 8-methyl-nonanoyl-ACP => CO2 + ACP + 10-methyl-3-oxo-undecanoyl-ACP (rxn05421; conditional)
NADPH + H+ + 10-methyl-3-oxo-undecanoyl-ACP <=> NADP + 10-methyl-3-hydroxy-undecanoyl-ACP (rxn05422; conditional)
  requires: 3-oxoacyl-[acyl-carrier protein] reductase (EC 1.1.1.100)
Malonyl-acyl-carrierprotein- + 10-methyl-undecanoyl-ACP => CO2 + ACP + 12-methyl-3-oxo-tridecanoyl-ACP (rxn05425; conditional)
NADPH + H+ + 12-methyl-3-oxo-tridecanoyl-ACP <=> NADP + 12-methyl-3-hydroxy-tridecanoyl-ACP (rxn05426; conditional)
  requires: 3-oxoacyl-[acyl-carrier protein] reductase (EC 1.1.1.100)
Malonyl-acyl-carrierprotein- + 12-methyl-tridecanoyl-ACP => CO2 + ACP + 14-methyl-3-oxo-pentadecanoyl-ACP (rxn05429; conditional)
NADPH + H+ + 14-methyl-3-oxo-pentadecanoyl-ACP <=> NADP + 14-methyl-3-hydroxy-pentadecanoyl-ACP (rxn05430; conditional)
  requires: 3-oxoacyl-[acyl-carrier protein] reductase (EC 1.1.1.100)
CoA + 2 H+ + 12-methyl-tetra-decanoyl-ACP <=> fa4coa + ACP (rxn05451; conditional)
fa4coa + 1-anteisopentadecanoyl-sn-glycerol 3-phosphate => CoA + H+ + 1,2-dianteisopentadecanoyl-sn-glycerol 3-phosphate (rxn10218; conditional)
  requires: 1-acyl-sn-glycerol-3-phosphate acyltransferase (EC 2.3.1.51)
CTP + 1,2-dianteisopentadecanoyl-sn-glycerol 3-phosphate => PPi + H+ + CDP-1,2-dianteisopentadecanoylglycerol (rxn10224; conditional)
  requires: Phosphatidate cytidylyltransferase (EC 2.7.7.41)
L-Serine + CDP-1,2-dianteisopentadecanoylglycerol => CMP + 2 H+ + Dianteisopentadecanoylphosphatidylserine (rxn10230; conditional)
  requires: CDP-diacylglycerol--serine O-phosphatidyltransferase (EC 2.7.8.8)
CoA + 2 H+ + 14-methyl-hexa-decanoyl-ACP <=> fa12coa + ACP (rxn05452; conditional)
fa12coa + 1-anteisoheptadecanoyl-sn-glycerol 3-phosphate => CoA + H+ + 1,2-dianteisoheptadecanoyl-sn-glycerol 3-phosphate (rxn10215; conditional)
  requires: 1-acyl-sn-glycerol-3-phosphate acyltransferase (EC 2.3.1.51)
CTP + 1,2-dianteisoheptadecanoyl-sn-glycerol 3-phosphate => PPi + H+ + CDP-1,2-dianteisoheptadecanoylglycerol (rxn10221; conditional)
  requires: Phosphatidate cytidylyltransferase (EC 2.7.7.41)
L-Serine + CDP-1,2-dianteisoheptadecanoylglycerol => CMP + 2 H+ + Dianteisoheptadecanoylphosphatidylserine (rxn10227; conditional)
  requires: CDP-diacylglycerol--serine O-phosphatidyltransferase (EC 2.7.8.8)
CoA + 2 H+ + 13-methyl-tetra-decanoyl-ACP <=> fa3coa + ACP (rxn05453; conditional)
fa3coa + 1-isopentadecanoyl-sn-glycerol 3-phosphate => CoA + H+ + 1,2-diisopentadecanoyl-sn-glycerol 3-phosphate (rxn10217; conditional)
  requires: 1-acyl-sn-glycerol-3-phosphate acyltransferase (EC 2.3.1.51)
CTP + 1,2-diisopentadecanoyl-sn-glycerol 3-phosphate => PPi + H+ + CDP-1,2-diisopentadecanoylglycerol (rxn10223; conditional)
  requires: Phosphatidate cytidylyltransferase (EC 2.7.7.41)
L-Serine + CDP-1,2-diisopentadecanoylglycerol => CMP + 2 H+ + Diisopentadecanoylphosphatidylserine (rxn10229; conditional)
  requires: CDP-diacylglycerol--serine O-phosphatidyltransferase (EC 2.7.8.8)
CoA + 2 H+ + 15-methyl-hexa-decanoyl-ACP <=> fa11coa + ACP (rxn05454; conditional)
fa11coa + 1-isoheptadecanoyl-sn-glycerol 3-phosphate => CoA + H+ + 1,2-diisoheptadecanoyl-sn-glycerol 3-phosphate (rxn10214; conditional)
  requires: 1-acyl-sn-glycerol-3-phosphate acyltransferase (EC 2.3.1.51)
CTP + 1,2-diisoheptadecanoyl-sn-glycerol 3-phosphate => PPi + H+ + CDP-1,2-diisoheptadecanoylglycerol (rxn10220; conditional)
  requires: Phosphatidate cytidylyltransferase (EC 2.7.7.41)
L-Serine + CDP-1,2-diisoheptadecanoylglycerol => CMP + 2 H+ + Diisoheptadecanoylphosphatidylserine (rxn10226; conditional)
  requires: CDP-diacylglycerol--serine O-phosphatidyltransferase (EC 2.7.8.8)
CoA + 2 H+ + 12-methyl-tridecanoyl-ACP <=> fa1coa + ACP (rxn05455; conditional)
fa1coa + 1-isotetradecanoyl-sn-glycerol 3-phosphate => CoA + H+ + 1,2-diisotetradecanoyl-sn-glycerol 3-phosphate (rxn10216; conditional)
  requires: 1-acyl-sn-glycerol-3-phosphate acyltransferase (EC 2.3.1.51)
CTP + 1,2-diisotetradecanoyl-sn-glycerol 3-phosphate => PPi + H+ + CDP-1,2-diisotetradecanoylglycerol (rxn10222; conditional)
  requires: Phosphatidate cytidylyltransferase (EC 2.7.7.41)
L-Serine + CDP-1,2-diisotetradecanoylglycerol => CMP + 2 H+ + Diisotetradecanoylphosphatidylserine (rxn10228; conditional)
  requires: CDP-diacylglycerol--serine O-phosphatidyltransferase (EC 2.7.8.8)
CoA + 2 H+ + 14-methyl-pentadecanoyl-ACP <=> fa6coa + ACP (rxn05456; conditional)
fa6coa + 1-isohexadecanoyl-sn-glycerol 3-phosphate => CoA + H+ + 1,2-diisohexadecanoyl-sn-glycerol 3-phosphate (rxn10219; conditional)
  requires: 1-acyl-sn-glycerol-3-phosphate acyltransferase (EC 2.3.1.51)
CTP + 1,2-diisohexadecanoyl-sn-glycerol 3-phosphate => PPi + H+ + CDP-1,2-diisohexadecanoylglycerol (rxn10225; conditional)
  requires: Phosphatidate cytidylyltransferase (EC 2.7.7.41)
L-Serine + CDP-1,2-diisohexadecanoylglycerol => CMP + 2 H+ + Diisohexadecanoylphosphatidylserine (rxn10231; conditional)
  requires: CDP-diacylglycerol--serine O-phosphatidyltransferase (EC 2.7.8.8)
CoA + Myristoyl-ACP <=> Myristoyl-CoA + ACP (rxn05457; conditional)
  requires: Malonyl CoA-acyl carrier protein transacylase (EC 2.3.1.39)
H+ + Myristoyl-CoA + 1-tetradecanoyl-sn-glycerol 3-phosphate => CoA + 1,2-ditetradecanoyl-sn-glycerol 3-phosphate (rxn10212; conditional)
  requires: 1-acyl-sn-glycerol-3-phosphate acyltransferase (EC 2.3.1.51)
CTP + 1,2-ditetradecanoyl-sn-glycerol 3-phosphate => PPi + H+ + CDP-1,2-ditetradecanoylglycerol (rxn08307; conditional)
  requires: Phosphatidate cytidylyltransferase (EC 2.7.7.41)
Glycerol-3-phosphate + CDP-1,2-ditetradecanoylglycerol <=> CMP + Phosphatidylglycerophosphate ditetradecanoyl (rxn09109; conditional)
  requires: CDP-diacylglycerol--glycerol-3-phosphate 3-phosphatidyltransferase (EC 2.7.8.5)
CoA + H+ + Octodecanoyl-ACP <=> strcoa + ACP (rxn05459; conditional)
  requires: Acyl-ACP thioesterase
H+ + strcoa + 1-octadecanoyl-sn-glycerol 3-phosphate => CoA + 1,2-dioctadecanoyl-sn-glycerol 3-phosphate (rxn10213; conditional)
  requires: 1-acyl-sn-glycerol-3-phosphate acyltransferase (EC 2.3.1.51)
CTP + 1,2-dioctadecanoyl-sn-glycerol 3-phosphate => PPi + H+ + CDP-1,2-dioctadecanoylglycerol (rxn08311; conditional)
  requires: Phosphatidate cytidylyltransferase (EC 2.7.7.41)
Glycerol-3-phosphate + CDP-1,2-dioctadecanoylglycerol <=> CMP + Phosphatidylglycerophosphate dioctadecanoyl (rxn09113; conditional)
  requires: CDP-diacylglycerol--glycerol-3-phosphate 3-phosphatidyltransferase (EC 2.7.8.5)
hexadecanoyl-acp + Malonyl-acyl-carrierprotein- => CO2 + ACP + 3-Oxooctodecanoyl-ACP (rxn05460; conditional)
  requires: 3-oxoacyl-[acyl-carrier-protein] synthase, KASI (EC 2.3.1.41) OR 3-oxoacyl-[acyl-carrier-protein] synthase of FASI (EC 2.3.1.41) OR 3-oxoacyl-[acyl-carrier-protein] synthase II (EC 2.3.1.41) OR 3-oxoacyl-[acyl-carrier-protein] synthase, KASII (EC 2.3.1.179) OR 3-oxoacyl-(acyl carrier protein) synthase (EC 2.3.1.41) OR 3-oxoacyl-[ACP] synthase (EC 2.3.1.41) FabV like OR 3-oxoacyl-[ACP] synthase
NADPH + H+ + 3-Oxooctodecanoyl-ACP <=> NADP + 3-Hydroxyoctodecanoyl-ACP (rxn05461; conditional)
  requires: 3-oxoacyl-[acyl-carrier protein] reductase (EC 1.1.1.100) OR 3-oxoacyl-[acyl-carrier protein] reductase (EC 1.1.1.100), FadG OR 3-oxoacyl-[ACP] reductase (EC 1.1.1.100) OR 3-oxoacyl-[acyl-carrier-protein] reductase of FASI (EC 1.1.1.100) OR 3-oxoacyl reductase (EC 1.1.1.100) OR 3-oxoacyl-[acyl-carrier protein] reductase (EC 1.1.1.100) homolog OR 3-oxoacyl-[acyl-carrier protein] reductase paralog (EC 1.1.1.100) OR 3-oxoacyl-[acyl-carrier protein] reductase paralog (EC 1.1.1.100) in cluster with unspecified monosaccharide transporter
Phosphoenolpyruvate [cytosol] + D-Mannitol [extracellular] <=> Pyruvate [cytosol] + D-glucitol 6-phosphate [cytosol] (rxn05617; conditional)
  requires: PTS system, mannitol-specific IIA component (EC 2.7.1.69) AND Phosphocarrier protein of PTS system AND PTS system, mannitol-specific IIB component (EC 2.7.1.69) AND PTS system, mannitol-specific IIC component (EC 2.7.1.69) AND Phosphoenolpyruvate-protein phosphotransferase of PTS system (EC 2.7.3.9) AND PTS system, mannitol-specific IIB component (EC 2.7.1.197) AND PTS system, mannitol-specific cryptic IIB component (EC 2.7.1.69) AND PTS system, mannitol-specific IIC component AND PTS system, mannitol/fructose-specific IIA component (EC 2.7.1.69) AND PTS system, mannitol-specific cryptic IIA component (EC 2.7.1.197) AND PTS system, mannitol-specific IIA component AND PTS system, mannitol/fructose-specific enzyme II, B component AND PTS system, mannitol-specific IIABC component (EIIABC-Mtl) (Mannitol- permease IIABC component) (Phosphotransferase enzyme II, ABC component) (EC 2.7.1.69) AND PTS system, mannitol-specific cryptic IIA component (EC 2.7.1.69) AND PTS system, mannitol-specific IIA component (EC 2.7.1.197) AND PTS system, mannitol-specific cryptic IIC component (EC 2.7.1.69)
Pyruvate + L-Aspartate4-semialdehyde => 2 H2O + H+ + Dihydrodipicolinate (rxn01644; conditional)
  requires: 4-hydroxy-tetrahydrodipicolinate synthase (EC 4.3.3.7)
H+ + Dodecanoyl-ACP + 1-dodecanoyl-sn-glycerol 3-phosphate => ACP + 1,2-didodecanoyl-sn-glycerol 3-phosphate (rxn08083; conditional)
  requires: 1-acyl-sn-glycerol-3-phosphate acyltransferase (EC 2.3.1.51)
CTP + 1,2-didodecanoyl-sn-glycerol 3-phosphate => PPi + H+ + CDP-1,2-didodecanoylglycerol (rxn08306; conditional)
  requires: Phosphatidate cytidylyltransferase (EC 2.7.7.41)
Glycerol-3-phosphate + CDP-1,2-didodecanoylglycerol <=> CMP + Phosphatidylglycerophosphate didodecanoyl (rxn09108; conditional)
  requires: CDP-diacylglycerol--glycerol-3-phosphate 3-phosphatidyltransferase (EC 2.7.8.5)
H+ + Myristoyl-ACP + 1-tetradecanoyl-sn-glycerol 3-phosphate => ACP + 1,2-ditetradecanoyl-sn-glycerol 3-phosphate (rxn08084; conditional)
  requires: 1-acyl-sn-glycerol-3-phosphate acyltransferase (EC 2.3.1.51) OR Acyl-CoA:1-acyl-sn-glycerol-3-phosphate acyltransferase (EC 2.3.1.51)
H+ + Tetradecenoyl-ACP + 1-tetradec-7-enoyl-sn-glycerol 3-phosphate => ACP + 1,2-ditetradec-7-enoyl-sn-glycerol 3-phosphate (rxn08085; conditional)
  requires: 1-acyl-sn-glycerol-3-phosphate acyltransferase (EC 2.3.1.51)
CTP + 1,2-ditetradec-7-enoyl-sn-glycerol 3-phosphate => PPi + H+ + CDP-1,2-ditetradec-7-enoylglycerol (rxn08308; conditional)
  requires: Phosphatidate cytidylyltransferase (EC 2.7.7.41)
Glycerol-3-phosphate + CDP-1,2-ditetradec-7-enoylglycerol <=> CMP + Phosphatidylglycerophosphate ditetradec-7-enoyl (rxn09110; conditional)
  requires: CDP-diacylglycerol--glycerol-3-phosphate 3-phosphatidyltransferase (EC 2.7.8.5)
H+ + Palmitoyl-ACP + 1-hexadecanoyl-sn-glycerol 3-phosphate => ACP + 1,2-dihexadecanoyl-sn-glycerol 3-phosphate (rxn08086; conditional)
  requires: 1-acyl-sn-glycerol-3-phosphate acyltransferase (EC 2.3.1.51)
CTP + 1,2-dihexadecanoyl-sn-glycerol 3-phosphate => PPi + H+ + CDP-1,2-dihexadecanoylglycerol (rxn08309; conditional)
  requires: Phosphatidate cytidylyltransferase (EC 2.7.7.41)
Glycerol-3-phosphate + CDP-1,2-dihexadecanoylglycerol <=> CMP + Phosphatidylglycerophosphate dihexadecanoyl (rxn09111; conditional)
  requires: CDP-diacylglycerol--glycerol-3-phosphate 3-phosphatidyltransferase (EC 2.7.8.5)
H+ + Hexadecenoyl-ACP + 1-hexadec-9-enoyl-sn-glycerol 3-phosphate => ACP + 1,2-dihexadec-9-enoyl-sn-glycerol 3-phosphate (rxn08087; conditional)
  requires: 1-acyl-sn-glycerol-3-phosphate acyltransferase (EC 2.3.1.51)
CTP + 1,2-dihexadec-9-enoyl-sn-glycerol 3-phosphate => PPi + H+ + CDP-1,2-dihexadec-9-enoylglycerol (rxn08310; conditional)
  requires: Phosphatidate cytidylyltransferase (EC 2.7.7.41)
Glycerol-3-phosphate + CDP-1,2-dihexadec-9-enoylglycerol <=> CMP + Phosphatidylglycerophosphate dihexadec-9-enoyl (rxn09112; conditional)
  requires: CDP-diacylglycerol--glycerol-3-phosphate 3-phosphatidyltransferase (EC 2.7.8.5)
2 H+ + Octadecanoyl-ACP + 1-octadecanoyl-sn-glycerol 3-phosphate => ACP + 1,2-dioctadecanoyl-sn-glycerol 3-phosphate (rxn08088; conditional)
  requires: 1-acyl-sn-glycerol-3-phosphate acyltransferase (EC 2.3.1.51)
H+ + Octadecenoyl-ACP + 1-octadec-11-enoyl-sn-glycerol 3-phosphate => ACP + 1,2-dioctadec-11-enoyl-sn-glycerol 3-phosphate (rxn08089; conditional)
  requires: 1-acyl-sn-glycerol-3-phosphate acyltransferase (EC 2.3.1.51) OR Acyl-CoA:1-acyl-sn-glycerol-3-phosphate acyltransferase (EC 2.3.1.51)
CTP + 1,2-dioctadec-11-enoyl-sn-glycerol 3-phosphate => PPi + H+ + CDP-1,2-dioctadec-11-enoylglycerol (rxn08312; conditional)
  requires: Phosphatidate cytidylyltransferase (EC 2.7.7.41)
Glycerol-3-phosphate + CDP-1,2-dioctadec-11-enoylglycerol <=> CMP + Phosphatidylglycerophosphate dioctadec-11-enoyl (rxn09114; conditional)
  requires: CDP-diacylglycerol--glycerol-3-phosphate 3-phosphatidyltransferase (EC 2.7.8.5)
ADP-L-glycero-D-manno-heptose + heptosyl-kdo2-lipidA <=> ADP + heptosyl-heptosyl-kdo2-lipidA (rxn08711; conditional)
  requires: ADP-heptose--lipooligosaccharide heptosyltransferase II (EC 2.4.1.-) OR ADP-heptose--lipooligosaccharide heptosyltransferase II
L-Lactate + Ubiquinone-8 => Pyruvate + Ubiquinol-8 (rxn08792; conditional)
  requires: L-lactate dehydrogenase (EC 1.1.1.27) OR L-lactate dehydrogenase
H2O + Cystathionine => NH3 + Pyruvate + Homocysteine (rxn00950; conditional)
  requires: Cystathionine beta-lyase (EC 4.4.1.8) OR Cystathionine beta-lyase, type II (EC 4.4.1.8)
L-Lactate + Menaquinone 8 => Pyruvate + Menaquinol 8 (rxn08793; conditional)
  requires: L-lactate dehydrogenase (EC 1.1.1.27) OR L-lactate dehydrogenase
Fumarate + Menaquinol 8 <=> Succinate + Menaquinone 8 (rxn08527; conditional)
  requires: (Succinate dehydrogenase hydrophobic membrane anchor protein AND Succinate dehydrogenase iron-sulfur protein (EC 1.3.99.1) AND Succinate dehydrogenase cytochrome b-556 subunit AND Succinate dehydrogenase cytochrome b558 subunit AND Succinate dehydrogenase flavoprotein subunit (EC 1.3.99.1)) OR (Fumarate reductase subunit C AND Fumarate reductase flavoprotein subunit (EC 1.3.99.1) AND Fumarate reductase subunit D)
Succinate + Ubiquinone-8 => Fumarate + Ubiquinol-8 (rxn09272; conditional)
  requires: (Succinate dehydrogenase cytochrome b-556 subunit AND Succinate dehydrogenase hydrophobic membrane anchor protein AND Succinate dehydrogenase cytochrome b558 subunit AND Succinate dehydrogenase cytochrome b subunit AND Succinate dehydrogenase iron-sulfur protein (EC 1.3.99.1) AND Succinate dehydrogenase iron-sulfur protein (EC 1.3.5.1) AND Succinate dehydrogenase flavoprotein subunit (EC 1.3.5.1) AND Succinate dehydrogenase flavoprotein subunit (EC 1.3.99.1)) OR (Fumarate reductase flavoprotein subunit (EC 1.3.99.1) AND Fumarate reductase subunit D AND Fumarate reductase subunit C AND Fumarate reductase iron-sulfur protein (EC 1.3.5.4) AND Fumarate reductase flavoprotein subunit (EC 1.3.5.4)) OR Putative succinate dehydrogenase subunit OR succinate dehydrogenase, membrane subunit, putative
Acetyl-CoA + dTDP-4-amino-4,6-dideoxy-D-glucose => CoA + H+ + dTDP-4-acetamido-4,6-dideoxy-D-galactose (rxn09289; conditional)
  requires: Lipopolysaccharide biosynthesis protein RffC
H2O2 + trdrd => 2 H2O + trdox (rxn09296; conditional)
  requires: Peroxiredoxin, Bcp-type (EC 1.11.1.15) OR Thiol peroxidase, Bcp-type (EC 1.11.1.15)
H+ + dATP + GMP <=> GDP + dADP (rxn09562; conditional)
  requires: Guanylate kinase (EC 2.7.4.8)
2 H2O + Arabinan => 3 L-Arabinose (rxn09988; conditional)
  requires: Alpha-N-arabinofuranosidase (EC 3.2.1.55) OR Alpha-N-arabinofuranosidase 2 (EC 3.2.1.55)
H2O [cytosol] + ATP [cytosol] + L-Arabinose [extracellular] => ADP [cytosol] + Phosphate [cytosol] + H+ [cytosol] + L-Arabinose [cytosol] (rxn05173; conditional)
  requires: Multiple sugar ABC transporter, substrate-binding protein AND Multiple sugar ABC transporter, membrane-spanning permease protein MsmG AND Multiple sugar ABC transporter, membrane-spanning permease protein MsmF AND L-arabinose transport ATP-binding protein AraG (TC 3.A.1.2.2) AND Alpha-arabinosides ABC transport system, permease protein AraN AND Alpha-arabinosides ABC transport system, permease protein 1 AND L-arabinose ABC transporter, permease protein AraH AND L-arabinose ABC transporter, ATP-binding protein AraG AND Alpha-arabinosides ABC transport system, permease protein 2 AND L-arabinose-binding periplasmic protein precursor AraF (TC 3.A.1.2.2) AND L-arabinose ABC transporter, substrate-binding protein AraF AND Multiple sugar ABC transporter, ATP-binding protein AND L-arabinose transport system permease protein (TC 3.A.1.2.2)
H+ [extracellular] + L-Arabinose [extracellular] <=> H+ [cytosol] + L-Arabinose [cytosol] (rxn05500; conditional)
  requires: Arabinose-proton symporter OR low-affinity L-arabinose transport system proton symport protein
0.5 O2 + Phosphate + H+ + Glycolaldehyde + Toxopyrimidine => H2O + AIR (rxn09997; conditional)
AMP + Triphosphate <=> ADP + PPi (rxn10052; conditional)
  requires: Adenylate kinase (EC 2.7.4.3)
NAD + TTP => NADP + H+ + dTDP (rxn10060; conditional)
  requires: NAD kinase (EC 2.7.1.23)
FADH2 + Ubiquinone-8 => FAD + H+ + Ubiquinol-8 (rxn10126; conditional)
  requires: Succinate dehydrogenase hydrophobic membrane anchor protein AND Succinate dehydrogenase iron-sulfur protein (EC 1.3.99.1) AND Succinate dehydrogenase cytochrome b-556 subunit AND Succinate dehydrogenase cytochrome b558 subunit AND Succinate dehydrogenase flavoprotein subunit (EC 1.3.99.1)
Prenol-45n teichoic acid-glucose substituted + Peptidoglycan polymer (n-1 subunits) <=> H+ + Undecaprenylphosphate + glycerol teichoic acid (n=45), linked, glucose substituted (rxn10195; conditional)
  requires: Teichoic acid export ATP-binding protein TagH (EC 3.6.3.40) AND Teichoic acid translocation permease protein TagG
UDP-N-acetylglucosamine + Undecaprenylphosphate <=> UMP + Undecaprenyl diphospho N-acetyl-glucosamine (rxn08040; conditional)
  requires: Undecaprenyl-phosphate N-acetylglucosaminyl 1-phosphate transferase (EC 2.7.8.-) OR Undecaprenyl-phosphate alpha-N-acetylglucosaminyl 1-phosphate transferase (EC 2.7.8.33) OR Decaprenyl-phosphate N-acetylglucosaminephosphotransferase (EC 2.7.8.35)
UDP-N-acetyl-D-mannosamine + Undecaprenyl diphospho N-acetyl-glucosamine <=> UDP + N-Acetyl-beta-D-mannosaminyl-1,4-N-acetyl-D- glucosaminyldiphosphoundecaprenol (rxn03852; conditional)
  requires: N-acetylmannosaminyltransferase (EC 2.4.1.187)
45 CDPglycerol + N-Acetyl-beta-D-mannosaminyl-1,4-N-acetyl-D- glucosaminyldiphosphoundecaprenol <=> 45 CMP + 45 H+ + Prenol-45n teichoic acid (rxn10192; conditional)
  requires: CDP-glycerol:poly(glycerophosphate) glycerophosphotransferase (EC 2.7.8.12) AND CDP-glycerol: N-acetyl-beta-D-mannosaminyl-1,4-N-acetyl-D-glucosaminyldiphosphoundecaprenyl glycerophosphotransferase
Prenol-45n teichoic acid + Peptidoglycan polymer (n-1 subunits) <=> H+ + Undecaprenylphosphate + glycerol teichoic acid (n=45), linked, unsubstituted (rxn10194; conditional)
  requires: Teichoic acid export ATP-binding protein TagH (EC 3.6.3.40) AND Teichoic acid translocation permease protein TagG
Prenol-45n teichoic acid-alanine substituted + Peptidoglycan polymer (n-1 subunits) <=> H+ + Undecaprenylphosphate + glycerol teichoic acid (n=45), linked, D-ala substituted (rxn10196; conditional)
  requires: Teichoic acid export ATP-binding protein TagH (EC 3.6.3.40) AND Teichoic acid translocation permease protein TagG
Palmitoyl-CoA + 1-hexadecanoyl-sn-glycerol 3-phosphate => CoA + 1,2-dihexadecanoyl-sn-glycerol 3-phosphate (rxn10211; conditional)
  requires: 1-acyl-sn-glycerol-3-phosphate acyltransferase (EC 2.3.1.51)